LINC00598 (Homo sapiens): relations recorded in Comparative Toxicogenomics Database

LINC00598 is affected by 17beta-estradiol [PMID 31614463]; aflatoxin B1 [PMID 27153756]; sodium arsenite [PMID 29301061].